Fe(III)-pyochelin outer membrane receptor precursor (fptA, PA4221)

Organism: Pseudomonas aeruginosa PAO1
Location: Outer Membrane
General function: transport, siderophore transport
Specific function: receptor activity, transporter activity, iron ion binding, siderophore transmembrane transporter activity

Gene Ontology
Function: receptor activity; transporter activity; iron ion binding; siderophore transmembrane transporter activity
Process: transport; siderophore transport